Organism: Staphylococcus aureus (strain COL)

Sub-pathway: acetyl-CoA from acetate
Step 1 of 2: Acetate kinase, gene ackA (SACOL1760), UniProt Q5HF63, EC 2.7.2.1
  acetate + ATP = acetyl phosphate + ADP [RHEA:11352]
  Cofactors: Mg(2+), Mn(2+)
  Location: Cytoplasm
  Evidence for the pathway: by sequence model
Step 2 of 2: Phosphate acetyltransferase, gene pta (SACOL0634), UniProt Q5HI88, EC 2.3.1.8
  acetyl-CoA + phosphate = acetyl phosphate + CoA [RHEA:19521]
  Location: Cytoplasm

Pathway: acetyl-CoA biosynthesis (metabolic intermediate biosynthesis) in Staphylococcus aureus (strain COL).
